# SNRPB
Organism: Homo sapiens

Complexes listed under this subunit:
1. SNRPB x6, SNRPD3 x6 [PDB; PDB:1d3b]
2. JBP1-pICln complex: PRMT5, SNRPB, CLNS1A [CORUM, Compleat; PMID 11713266]
3. SNRPB, SNRPE, SNRPF, SNRPG, SNRPD3, LSM11, SYMPK, LSM10, CPSF2, CPSF3 [PDB; PDB:6v4x]
4. Anti-SMN protein complex: GEMIN2, SNRPB, GEMIN4, SMN1, DDX20 [CORUM, Compleat; PMID 11713266]
5. Anti-Sm protein complex: PRMT5, GEMIN2, SNRPB, CLNS1A, GEMIN4, SMN1, DDX20 [CORUM, Compleat; PMID 11713266]
6. SMN complex: GEMIN2, SNRPA, SNRPB, GEMIN4, SMN1, GEMIN5, GEMIN6, GEMIN7, DDX20, STRAP [CORUM, Compleat; PMID 15494309]
7. telomerase: TERT, DKC1, HNRNPC, SNRPB, SNRPE, SNRPD3, LSM11, HNRNPU, NAT10, NOP10, GNL3L, NHP2 [Compleat; PMID 18082603]
8. SMN complex, U7 snRNA specific: SNRPB, SNRPE, SNRPF, SNRPG, SNRPD3, LSM11, LSM10 [CORUM, Compleat, ComplexPortal; PMID 31819999, 32029631, 14755292, 12975319, 15526162]